CDC8 (SGD:S000003818)
Organism: Saccharomyces cerevisiae S288C
Type: Gene Ontology causal activity model

Annotated activities:
- CDC8 has dTMP kinase activity [PMID 6088527]
- CDC8 has dUMP kinase activity [PMID 6094555]
- CDC8 acts in dUDP biosynthetic process [PMID 6094555]
- CDC8 acts in dTTP biosynthetic process [PMID 19540237]
- CDC8 acts in dTDP biosynthetic process [PMID 6091111]
- CDC8 has nucleoside diphosphate kinase activity; input dTDP [PMID 19540237]
Other statements:
- CDC8 (located in cytoplasm) [PMID 6094555]
- CDC8 (located in nucleus) [PMID 6094555]